ethyl 6-(N-(2-chloro-4-fluorophenyl)sulfamoyl)cyclohex-1-ene-1-carboxylate
organism not stated, Comparative Toxicogenomics Database, MeSH C507035

Ethyl 6-(N-(2-chloro-4-fluorophenyl)sulfamoyl)cyclohex-1-ene-1-carboxylate results in decreased activity of protein:
- TLR4 (PMID 23958496)
